(15Z,18Z,21Z,24Z,27Z)-triacontapentaenoyl-CoA + malonyl-CoA + H(+) = 3-oxo-(17Z,20Z,23Z,26Z,29Z)-dotriacontapentaenoyl-CoA + CO2 + CoA
Rhea reaction RHEA:36851

Left side:
- (15Z,18Z,21Z,24Z,27Z)-triacontapentaenoyl-CoA [(15Z,18Z,21Z,24Z,27Z)-triacontapentaenoyl-CoA(4−)]: CHEBI:74247; formula C51H80N7O17P3S, charge -4; SMILES CC/C=C\C/C=C\C/C=C\C/C=C\C/C=C\CCCCCCCCCCCCCC(=O)SCCNC(=O)CCNC(=O)[C@H](O)C(C)(C)COP(=O)([O-])OP(=O)([O-])OC[C@H]1O[C@@H](n2cnc3c(N)ncnc32)[C@H](O)[C@@H]1OP(=O)([O-])[O-]
- malonyl-CoA [malonyl-CoA(5−)]: CHEBI:57384; formula C24H33N7O19P3S, charge -5; SMILES CC(C)(COP(=O)([O-])OP(=O)([O-])OC[C@H]1O[C@@H](n2cnc3c(N)ncnc32)[C@H](O)[C@@H]1OP(=O)([O-])[O-])[C@@H](O)C(=O)NCCC(=O)NCCSC(=O)CC(=O)[O-]
- H(+) [hydron]: CHEBI:15378; formula H, charge 1; SMILES [H+]
Right side:
- 3-oxo-(17Z,20Z,23Z,26Z,29Z)-dotriacontapentaenoyl-CoA [(17Z,20Z,23Z,26Z,29Z)-3-oxodotriacontapentaenoyl-CoA(4−)]: CHEBI:74254; formula C53H82N7O18P3S, charge -4; SMILES CC/C=C\C/C=C\C/C=C\C/C=C\C/C=C\CCCCCCCCCCCCCC(=O)CC(=O)SCCNC(=O)CCNC(=O)[C@H](O)C(C)(C)COP(=O)([O-])OP(=O)([O-])OC[C@H]1O[C@@H](n2cnc3c(N)ncnc32)[C@H](O)[C@@H]1OP(=O)([O-])[O-]
- CO2 [carbon dioxide]: CHEBI:16526; formula CO2, charge 0; SMILES O=C=O
- CoA [coenzyme A(4−)]: CHEBI:57287; formula C21H32N7O16P3S, charge -4; SMILES CC(C)(COP(=O)([O-])OP(=O)([O-])OC[C@H]1O[C@@H](n2cnc3c(N)ncnc32)[C@H](O)[C@@H]1OP(=O)([O-])[O-])[C@@H](O)C(=O)NCCC(=O)NCCS
Reaction SMILES (left to right): CC/C=C\C/C=C\C/C=C\C/C=C\C/C=C\CCCCCCCCCCCCCC(=O)SCCNC(=O)CCNC(=O)[C@H](O)C(C)(C)COP(=O)([O-])OP(=O)([O-])OC[C@H]1O[C@@H](N2C=NC3=C2N=CN=C3N)[C@H](O)[C@@H]1OP(=O)([O-])[O-].CC(C)(COP(=O)([O-])OP(=O)([O-])OC[C@H]1O[C@@H](N2C=NC3=C2N=CN=C3N)[C@H](O)[C@@H]1OP(=O)([O-])[O-])[C@@H](O)C(=O)NCCC(=O)NCCSC(=O)CC(=O)[O-].[H+]>>CC/C=C\C/C=C\C/C=C\C/C=C\C/C=C\CCCCCCCCCCCCCC(=O)CC(=O)SCCNC(=O)CCNC(=O)[C@H](O)C(C)(C)COP(=O)([O-])OP(=O)([O-])OC[C@H]1O[C@@H](N2C=NC3=C2N=CN=C3N)[C@H](O)[C@@H]1OP(=O)([O-])[O-].O=C=O.CC(C)(COP(=O)([O-])OP(=O)([O-])OC[C@H]1O[C@@H](N2C=NC3=C2N=CN=C3N)[C@H](O)[C@@H]1OP(=O)([O-])[O-])[C@@H](O)C(=O)NCCC(=O)NCCS
Status: approved, chemically balanced.
Gene Ontology function: GO:0009922 fatty acid elongase activity
Specific form of: a very-long-chain acyl-CoA + malonyl-CoA + H(+) = a very-long-chain 3-oxoacyl-CoA + CO2 + CoA (RHEA:32727)

Enzymes curated in Swiss-Prot (4 proteins, 4 organisms):
- Homo sapiens (Human): ELOVL4, Very long chain fatty acid elongase 4 (Q9GZR5; physiological direction left-to-right; curator inference; PMID:23479632)
- Macaca fascicularis (Crab-eating macaque) (Cynomolgus monkey): ELOVL4, Very long chain fatty acid elongase 4 (Q95K73; physiological direction left-to-right; by similarity)
- Macaca mulatta (Rhesus macaque): ELOVL4, Very long chain fatty acid elongase 4 (Q3S8M4; physiological direction left-to-right; by similarity)
- Mus musculus (Mouse): Elovl4, Very long chain fatty acid elongase 4 (Q9EQC4; physiological direction left-to-right; curator inference; PMID:18728184)

Literature: PMID:18728184
